Ugt1a9, UDP glucuronosyltransferase 1 family, polypeptide A9 (Mus musculus)

Lipid-related gene in the LIPID MAPS Proteome Database (LMP004241). Gene ID 394434. UniProt Q62452.

Synonyms: UDPGT; UDPGT 1-9; UGT1-09; UGT1.9; UGTP4; Ugt1a12; mUGTBr/P
Alternate names: UDP-glucuronosyltransferase 1-9; UDP-glucuronosyltransferase 1-7; UDP-glucuronosyltransferase 1A9; UDP glycosyltransferase 1 family polypeptide A12
Map Location: 1 D 1
EC Number: 2.4.1.17
Catalytic Activity: UDP-glucuronate + acceptor = UDP + acceptor beta-D-glucuronoside.
Function: UDPGT is of major importance in the conjugation and subsequent elimination of potentially toxic xenobiotics and endogenous compounds.
Similarity: Belongs to the UDP-glycosyltransferase family. {ECO:0000305}.
Subcellular Location: Microsome. Endoplasmic reticulum membrane {ECO:0000305}; Single-pass membrane protein {ECO:0000305}.
Tissue Specificity: Highly expressed in liver and at lower levels in stomach and kidney. {ECO:0000269 PubMed:14672974}.
KEGG pathways: Chemical carcinogenesis; Steroid hormone biosynthesis
GO function: glucuronosyltransferase activity (IEA)
GO component: endoplasmic reticulum (IEA); integral component of membrane (IEA)
Domains: UDP-glucuronosyl/UDP-glucosyltransferase